Formation of the cornified envelope

Organism: Homo sapiens
Source: Reactome R-HSA-6809371; GO: cornification (GO:0070268)

As keratinocytes progress towards the upper epidermis, they undergo a unique process of cell death termed cornification (Eckhart et al. 2013). This involves the crosslinking of keratinocyte proteins such as loricrin and involucrin by transglutaminases and the breakdown of the nucleus and other organelles by intracellular and secreted proteases (Eckhart et al. 2000, Denecker et al. 2008). This process is strictly regulated by the Ca2+ concentration gradient in the epidermis (Esholtz et al. 2014). Loricrin and involucrin are encoded in ‘Epidermal Differentiation Complex’ linked to a large number of genes encoding nonredundant components of the CE (Kypriotou et al. 2012, Niehues et al. 2016). Keratinocytes produce specialized proteins and lipids which are used to construct the cornified envelope (CE), a heavily crosslinked submembranous layer that confers rigidity to the upper epidermis, allows keratin filaments to attach to any location in the cell membrane (Kirfel et al. 2003) and acts as a water-impermeable barrier. The CE has two functional parts: covalently cross-linked proteins (10 nm thick) that comprise the backbone of the envelope and covalently linked lipids (5 nm thick) that coat the exterior (Eckert et al. 2005). Desmosomal components are crosslinked to the CE to form corneodesmosomes, which bind cornified cells together (Ishida-Yamamoto et al. 2011). Mature terminally differentiated cornified cells consist mostly of keratin filaments covalently attached to the CE embedded in lipid lamellae (Kalinin et al. 2002). The exact composition of the cornified envelope varies between epithelia (Steinert et al. 1998); the relative amino-acid composition of the proteins used may determine differential mechanical properties (Kartasova et al. 1996).
PMID: 15803139, 23792051, 9565599, 25514792, 26556599, 12613658, 15737187, 18250198, 22507538, 21545505, 11121154, 8601731

Part of: Keratinization

Steps, following the curated links (steps without a link are placed after those that make their inputs):

1. Membrane proteases cleave Profilaggrin producing Filaggrin
Equation: FLG(1-4061) => FLG(?-?)
Compartment: cytosol
Enzyme or catalyst: Membrane profilaggrin processing proteases [plasma membrane], endopeptidase activity
Filaggrin is initially synthesized as a large, insoluble, highly phosphorylated precursor containing many tandem copies of 324 residues. This precursor is dephosphorylated and proteolytically cleaved by several proteases, including the undefined protease PEP1 (Resing et al. 1996), mu-calpain (Yamazaki et al. 1997), furin, PCSK6 (PACE4) (Pearton et al. 2001), PRSS8 (cap1) (Leyvraz et al. 2005), ST14 (matriptase) (List et al. 2003), CELA2 (Bonnart et al. 2010), CASP14 (Denecker et al. 2007) and Kallikrein-related peptidase 5 (KLK5) (Sakabe et al. 2013). Filaggrin is further processed and proteolytically degraded by CASP14 (Eckhart & Tschachler 2011).
Where:
  Membrane profilaggrin processing proteases = any of Furin, PCSK6, ST14, PRSS8
  PRSS8 = complex of PRSS8(33-44), PRSS8(45-322)
PMID: 15803139, 20179351, 11380615, 21997417, 14638864, 7499312, 9207214, 16061697, 17515931, 23629652
Next: step 3

2. Cytoplasmic proteases cleave Profilaggrin producing Filaggrin
Equation: FLG(1-4061) => FLG(?-?)
Compartment: cytosol
Enzyme or catalyst: Cytoplasmic profilaggrin processing proteases, endopeptidase activity
Filaggrin is initially synthesized as a large, insoluble, highly phosphorylated precursor containing many tandem copies of 324 residues. This precursor is dephosphorylated and proteolytically cleaved by several proteases, including the undefined protease PEP1 (Resing et al. 1996), mu-calpain (Yamazaki et al. 1997), furin, PCSK6 (PACE4) (Pearton et al. 2001), PRSS8 (cap1) (Leyvraz et al. 2005), ST14 (matriptase) (List et al. 2003), CELA2 (Bonnart et al. 2010), CASP14 (Denecker et al. 2007) and Kallikrein-related peptidase 5 (KLK5) (Sakabe et al. 2013). Filaggrin is further processed and proteolytically degraded by CASP14 (Eckhart & Tschachler 2011).
Where:
  Cytoplasmic profilaggrin processing proteases = any of CAPN1:CAPNS1:Ca2+, CASP14, KLK5(67-293), CELA2A
  CAPN1:CAPNS1:Ca2+ = complex of 4 Ca2+, CAPNS1, CAPN1
  CASP14 = complex of CASP14(6-146), CASP14(153-242)
PMID: 20179351, 11380615, 21997417, 14638864, 7499312, 9207214, 16061697, 17515931, 23629652
Next: step 3

3. Filaggrin binds Keratin tonofilament:Desmosome
Equation: FLG(?-?) [cytosol] + Keratin tonofilament:Desmosome [plasma membrane] => FLG(?-?):Keratin tonofilament:Desmosome [plasma membrane]
During cornification, a network of keratin intermediate filaments (KIF) and filaggrin (FLG) becomes crosslinked to the cornified envelope (CE). The FLG-KIF linkage occurs primarily through a specific lysine residue on the head domain of type II keratin chains, which can crosslink with several CE proteins including loricrin, SPRs, envoplakin and involucrin (Dale et al. 1978, Manabe et al. 1991, Mack et al. 1993, Steinert et al. 1995, Candi et al. 1998). This FLG-KIF crosslinking is believed to organise intermediate filaments into bundles, which stabilize the keratin network (Steinert et al. 1981, Candi et al. 2005) and facilitate the collapse and flattening of cells in the outermost stratum corneum to produce squames. Cell flattening can occur in the absence of FLG, but at the ultrastructural level loss-of-function mutations in FLG are associated with disorganized keratin filaments, impaired lamellar body loading and abnormal architecture of the lamellar bilayer (Gruber et al. 2011).
Where:
  Keratin tonofilament:Desmosome = complex of Desmosome, Keratin tonofilament
  Desmosome = complex of DSP, Desmocolins, Plakophilins, JUP, Desmogelins
  Desmocolins = any of DSC1, DSC2, DSC3
  Plakophilins = any of PKP1, PKP2, PKP3, PKP4
  Desmogelins = any of DSG1, DSG2, DSG3, DSG4
  FLG(?-?):Keratin tonofilament:Desmosome = complex of FLG(?-?), Keratin tonofilament:Desmosome
PMID: 732879, 6170061, 15803139, 9482839, 21514438, 12210515, 7687298, 7543090, 1720750
Next: step 4

4. Fillagrin and keratin intermediate filaments polymerize forming a network
Equation: FLG(?-?):Keratin tonofilament:Desmosome => FLG-Keratin filament network
Compartment: plasma membrane
During cornification a network of keratin intermediate filaments (KIF) and filaggrin (FLG) becomes crosslinked to the cornified envelope (CE). This facilitates the collapse and flattening of cells in the outermost stratum corneum to produce squames (Dale et al. 1978, Mack et al. 1993, Candi et al. 2005, Gruber et al. 2011).
PMID: 732879, 15803139, 21514438, 12210515, 7687298, 7543090
Next: step 9

5. Envoplakin binds periplakin
Equation: EVPL + PPL => EVPL:PPL
Compartment: cytosol
Envoplakin (EVPL) is insoluble under physiological conditions but soluble as a heterodimer with periplakin (PPL) (Kalinin et al. 2004). The heterodimers provide a firm but flexible structures (Al-Jassar et al. 2013). EVPL and PPL deposition and crosslinking are amongst the earliest events of cornification (Kalinin et al. 2002, Candi et al. 2005). They partially colocalize with desmosomal proteins and keratin intermediate filaments (Ruhrberg et al. 1996, DiColandrea et al. 2000), linking the cornified envelope to desmosomes and keratin filaments (Ruhrberg et al. 1996, 1997). PPL also associates with cortical actin at the interdesmosomal plasma membrane (DiColandrea et al. 2000, Groot et al. 2004).
Where:
  EVPL:PPL = complex of EVPL, PPL
PMID: 15033990, 15803139, 11062259, 15337775, 9412476, 12210515, 8707850, 23922795
Next: step 6

6. EVL:PPL heterodimer binds the inner surface of the plasma membrane
Equation: EVPL:PPL [cytosol] + Cell surface [plasma membrane] => EVPL:PPL:Cell surface [plasma membrane]
Envoplakin:periplakin heterodimers (EVPL:PPL) bind the plasma membrane. In vitro, EVPL:PPL can bind lipid vesicles in response to increasing Ca2+, suggesting that translocation and binding to the plasma membrane is regulated by elevation of intracellular Ca2+ (Kalinin et al. 2004).
Where:
  EVPL:PPL:Cell surface = complex of EVPL:PPL, Cell surface
PMID: 15033990, 15337775
Next: step 8

7. TGM1 and involucrin bind the plasma membrane
Equation: Cell surface [plasma membrane] + TGM1 [cytosol] + IVL [cytosol] => IVL:TGM1:Cell surface [plasma membrane]
Transglutaminase-1 (TGM1) and involucrin (IVL) are expressed shortly after envoplakin and periplakin. TGM1 associates with the plasma membrane via C14-16 fatty-acid adducts on its C-terminus (Steinert et al. 1996). IVL deposition precedes that of most other cornified envelope proteins (Nemes & Steinert 1999). It can bind the plasma membrane in a calcium and phosphatidyl-serine dependent manner, where it becomes a substrate for membrane-bound TGM1 and TGM5 (Nemes et al. 1999, Candi et al. 2001).
Where:
  IVL:TGM1:Cell surface = complex of Cell surface, IVL, TGM1
PMID: 8824274, 11062259, 11443109, 10196183, 10231017
Next: step 8

8. Envoplakin, periplakin, involucrin, SPR binding mediated by TGM1 crosslinking
Equation: EVPL:PPL:Cell surface + IVL:TGM1:Cell surface => EVPL:PPL:IVL:TGM1:Cell surface
Compartment: plasma membrane
Enzyme or catalyst: TGM1:Ca2+, TGM5:Ca2+, protein-glutamine gamma-glutamyltransferase activity (EC 2.3.2.13)
The current model of cornified envelope (CE) formation suggests that crosslinking between envoplakin (EVPL), periplakin (PPL), involucrin (IVL) and small proline-rich proteins (SPRs) results in the formation of a layer along the entire inner surface of the plasma membrane, including desmosomes, forming a scaffold to which other precursors are added to form the mature CE (Steinert & Marekov 1999, Kalinin et al. 2002, Candi et al. 2001).
Transglutaminases (TGs) are believed to mediate the intramolecular bonds involved in CE formation. They catalyze inter-protein bond formation by forming a thiolester acyl-enzyme intermediate and subsequently transferring the acyl residue to a primary amine (Folk & Finlayson 1977, Folk 1980). The amine acceptor is generally provided by the epsilon-amino group of a protein-bound lysine and the link formed is an N6-(gamma-glutamyl)lysine isopeptide bond.
CE assembly is thought to be initiated on the inner face of the plasma membrane between desmosomes by the cross-linking of involucrin to itself, to envoplakin and perhaps to periplakin (Steinert & Marekov 1999). The extent of homo- and heterologous cross-linking varies as the CE matures. In the immature CE, EVPL, IVL, SPR1, and SPR2 are largely cross-linked to themselves; EVPL-IVL and IVL-SPR crosslinks are common while cross-links between desmoplakin (DSP) and IVL or DSP and EVPL are not. Later there are many more cross-links between DSP and IVL, DSP and EVL, or IVL and type II keratins. Loricrin (LOR) cross-linking to other protein partners appears later.
Transglutaminase-1 (TGM1) can crosslink IVL (Simon & Green 1988, Nemes et al. 1999), LOR (Candi et al. 2001), SPR3 (Steinert et al. 1999) and is thought to be responsible for EVPL crosslinking to itself and to IVL (Steinert & Marekov 1999). TGM5 can catalyse homo-crosslinking in LOR, SPR1, SPR2, and IVL, and hetero-crosslinks between LOR-SPR3 (Candi et al. 2001).
Where:
  EVPL:PPL:IVL:TGM1:Cell surface = complex of EVPL:PPL:Cell surface, IVL:TGM1:Cell surface
  TGM1:Ca2+, TGM5:Ca2+ = any of TGM1:Ca2+, TGM5:Ca2+
  TGM1:Ca2+ = complex of Ca2+, TGM1
  TGM5:Ca2+ = complex of Ca2+, TGM5
PMID: 2461365, 11443109, 10196183, 10510474, 12210515, 6105840, 73346, 10588656
Next: step 9

9. Reinforcement of the Cornified Envelope
Equation: Minor CE proteins [cytosol] + SPRs [cytosol] + EVPL:PPL:IVL:TGM1:Cell surface [plasma membrane] + LORICRIN [cytosol] + FLG-Keratin filament network [plasma membrane] => Early cornified envelope [plasma membrane]
The inital scaffold of the cornified envelope (CE) is reinforced by the inclusion of loricrin (LOR) and small proline-rich proteins (SPRs), which together comprise about 75% of the total mass of the CE. Other proteins include filaggrin (FLG) (8%), elafin (6%), cystatin A (5%), involucrin (IVL) and keratin intermediate filaments (KIFs) (about 2% each) (Steinert & Marekov 1995). Other minor proteins include repetin (RPTN), trichohyalin (TCHH) and elafin (PI3) (Steinert & Marekov 1997, Steinert et al. 1998).
LOR is poorly soluble in vivo, while SPRs are very soluble. Both are preferred substrates of cytosolic transglutaminase-3 (TGM3) (Candi et al. 1999, Steinert et al. 1999, Tarcsa et al. 1999), which suggests that TGM3 may cross-link LOR and SPRs to create soluble complexes that are more easily translocated to the cell periphery (Kalinin et al. 2002). These cross-linked oligomers are good substrates for TGM1 (Candi et al. 1999, Steinert et al. 1999) which may link the LOR-SPR complexes to the CE scaffold. LOR can also be crosslinked by TGM5 (Candi et al. 2001). SPR content varies in epithelia from different body sites and increasing SPR content correlates with mechanical requirements of the tissue (Steinert et al. 1998). In humans LOR is initially deposited in the granular layer of the epidermis in keratohyalin granules, intermixed with profilaggrin (Yoneda & Steinert 1993). These are encoded in a linked 'Epidermal Differentiation Complex.' (Kypriotou et al. 2012, Niehues et al. 2016).
As the main component of the CE (Steinert & Marekov 1995), LOR is thought to function as the main reinforcement protein. LOR proteins are extensively crosslinked through isopeptide bonds but also crosslinked to SPRs, which may function as bridging proteins between LOR molecules (Candi et al. 2005). LOR can also form crosslinks with keratin and filaggrin (Steinert & Marekov 1995). CE crosslinking involves TGM1, TGM3 and TGM5 (Lorand & Graham 2003). The type-II keratin chains (K1, K2e and K5) are crosslinked at a specific Lys residue that is located in a conserved region of the V1 subdomain of the head domain (Steinert & Marekov 1995). IVL can be crosslinked by TGM1, which preferentially crosslinks Gln495 and Gln496 (Simon & Green 1998). In vitro, LOR is a substrate for TGM1-3 and 5 (Candi et al. 1995). In the epidermis, TGM1, TGM5 and TGM3 are believed to crosslink LOR sequentially; an initial attachment by TGM1 and 5 forms interchain crosslinks followed by a compaction process that involves TGM3 (Candi et al. 2005). SPRs are also TGM substrates, particularly TGM3 (Candi et al. 1999, Tarcsa et al. 1998, Steinert et al. 1999).
FLG binds KIFs, aggregating them into tight bundles. As a component of the CE, FLG 'glues' KIFs to the CE and coordinates the structure of cornifying cells (Steinert & Marekov 1995, Candi et al. 2005).
Where:
  Minor CE proteins = any of RPTN, TCHH, CSTA, PI3(61-117)
  SPRs = any of SPRR1A, SPRR1B, SPRR2A, SPRR2B, SPRR2D, SPRR2E, SPRR2F, SPRR2G, SPRR3
  Early cornified envelope = complex of Minor CE proteins, SPRs, EVPL:PPL:IVL:TGM1:Cell surface, LORICRIN, FLG-Keratin filament network
PMID: 12563291, 9565599, 10510474, 10066784, 22507538, 12210515, 7592852, 8248167, 7543090, 9722562, 15803139, 2461365, 11443109, 26556599, 8999895
Next: step 10

10. Lamellar bodies bind the early cornified envelope
Equation: Early cornified envelope [plasma membrane] + Lamellar body [cytosol] => Cornified envelope [plasma membrane]
Lamellar bodies (LBs) ) are lipid-rich organelles produced by keratinocytes and secreted to form an impermeable water barrier (Feingold & Elias 2014). The lipids in LBs contain phospholipids, glucosylceramides, sphingomyelin and cholesterol (Feingold 2007). These lipids, some of which are keratinization specific, are synthesized and accumulate in the trans Golgi apparatus, budding off as LBs that accumulate in the granular layer (Wertz & van den Bergh 1998). ). LB lipids also organize into characteristic intercellular lamellae (Kalinin et al. 2002). LBs fuse with the plasma membrane (Schmitz & Muller 1991, Chattopadhyay et al. 2003) delivering lipids which become ester-linked to involucrin and probably other cornified envelope proteins by TG1 (Nemes et al. 1991) and possibly TG5 (Candi et al. 2005), forming a monomolecular layer termed the lipid envelope. Eventually these lipids replace the plasma membrane lipid bilayer, which is reabsorbed. Extracellularly, the LB lipids are further metabolized to have a unique composition and are 50% ceramides, 25% cholesterol, and 15% free fatty acids (Feingold 2007).
Where:
  Lamellar body = complex of fatty acid, CHOL, ceramide
  CHOL = cholesterol
  Cornified envelope = complex of Early cornified envelope, Lamellar body
PMID: 12902340, 4045217, 15803139, 9569614, 17872588, 4045218, 3790600, 1797938, 12210515, 10411887, 24262790
Next: step 11

11. Late envelope proteins bind cornified envelope:CDSN
Equation: LEPs [cytosol] + Cornified envelope:CDSN [plasma membrane] => Late cornified envelope [plasma membrane]
Late envelope proteins or late cornified envelope proteins (LCEs) are a family of 18 proteins that are expressed after assembly of the cornified envelope (CE) is advanced (Marshall et al. 2000, Kypriotou et al. 2012). They are incorporated into the CE late in the process of envelope maturation during epidermal differentiation. They are probable substrates for epidermal transglutaminases and proposed to link CE proteins and mediate differences in barrier quality, perhaps through interaction with cytoplasmic components of the cornified cell (Marshall et al. 2001).
Human LCEs fall into distinct structural groups, encoded by genes which form clusters on the genome at 1q21 (Marshall et al. 2001, Niehues et al. 2016). Group 1 are expressed predominantly in epidermis. Group 4 (LEP 13-17) have highest expression in internal epithelia (Wang et al. 2001, Marshall et al. 2001).
Where:
  LEPs = any of LCE1A, LCE3D, LCE1B, LCE1C, LCE1D, LCE1E, LCE1F, LCE2A, LCE2B, LCE2C, LCE2D, LCE3A, LCE3B, LCE3C, LCE3E, LCE4A, LCE5A, LCE6A, LELP1
  Cornified envelope:CDSN = complex of Cornified envelope, CDSN
  Late cornified envelope = complex of LEPs, Cornified envelope:CDSN
PMID: 10771479, 26556599, 22507538, 11698679, 11350120, 16639001
Next: step 13, step 12

12. Plasma membrane resorption
Equation: Mature cornified envelope [plasma membrane] => Mature cornified envelope [cornified envelope]
In differentiating keratinocytes, fusion of lamellar body (LB) membranes with the plasma membrane enriches the plasma membrane with lipids including omega-OH-ceramides. Their fatty acid chains are long enough to span the lipid bilayer, so that the omega-OH projects into the cell. In vitro data have shown that the membrane-anchored transglutaminase 1 enzyme can covalently esterify these ceramides onto glutamine residues of cornified envelope scaffold proteins (Nemes et al. 1999). Eventually, the ceramides replace the bilayer plasma membrane and are thought to serve to interdigitate with and organize the extracellular lipids into characteristic lamellae (Kalinin et al. 2001).
Where:
  Mature cornified envelope = complex of LEPs, No FGN-cornified envelope:CDSN
  No FGN-cornified envelope:CDSN = complex of No FGN-Cornified envelope, CDSN
  No FGN-Cornified envelope = complex of No FGN-late cornified envelope, Lamellar body
  No FGN-late cornified envelope = complex of Minor CE proteins, Keratin tonofilament:Desmosome network, SPRs, EVPL:PPL:IVL:TGM1:Cell surface, LORICRIN
PMID: 10411887, 11590230

13. CASP14 cleaves filaggrin
Equation: Late cornified envelope => Mature cornified envelope
Compartment: plasma membrane
Enzyme or catalyst: CASP14 [cytosol], cysteine-type endopeptidase activity (EC 3.4.22.-)
In fully cornified cells, filaggrin is degraded into free amino acids. This high concentration of hydrophillic amino acids is essential for water retention and contributes to the osmolarity, and consequently the flexibility of the cornified layer (Candi et al. 2005). Filaggrin monomers are a direct target for cleavage by the aspartate-specific protease caspase 14 (Denecker et al. 2007, 2008, Hoste et al. 2011, Eckhart & Tschachler 2011). Proteases able to process profilaggrin into fillagrin in vitro include microbial ST14 (Profillagrin endopeptidase 1, PEP1), CAPN1 (mu-calpain), furin, PACE4 and matriptase MT-SP1 (Reising et al. 1995, Yamazaki et al. 1997, Pearton et al. 2001, List et al. 2003, Candi et al. 2005), but these proteases do not appear to have a role in the degradation of filaggrin that occurs at a late stage in keratinization.
PMID: 11380615, 21997417, 18250198, 14638864, 7499312, 21654840, 9207214, 17515931

14. CDSN binds the cornified envelope
Equation: Cornified envelope + CDSN => Cornified envelope:CDSN
Compartment: plasma membrane
Corneodesmosomes (CDS) are an ultrastructurally modified form of desmosomes (DS) (Chapman & Walsh 1990). When DS are transformed into CDS between the stratum granulosum and the stratum corneum, the desmoglea loses its trilamellar structure and becomes homogeneously electron dense. On the cytoplasmic side, the attachment plaque (desmosomal plaque) becomes incorporated into the cornified cell envelope (CE). Keratin filaments are connected to the attachment plaque in DS; this association is no longer visible in CDS.
Like DS, desmoglein and desmocollin constitute the extracellular parts of CDS (Simon et al. 1997), but there is an additional unique extracellular component known as corneodesmosin (CDSN). CDSN is a 52- to 56-kDa glycoprotein produced by keratinocytes that is incorporated into the desmoglea of DS shortly before their transformation into CDS during cornification (Serre et al. 1991). It is stored and secreted by Lamellar bodies. After secretion CDSN localizes to the extracellular structures of CDS and covalently cross-links to the CE. This step coincides with the morphological transformation of DS into CDS. In vitro studies suggest that CDSN mediates homophilic binding to counterparts on adjacent corneocytes (Ishida-Yamamoto & Kishibe 2011). Cleavage of desmoglein, desmocollin and CDSN is a key step in desquamation.
PMID: 2221982, 9395522, 21628128, 21424930, 1748816

15. ST14 hydrolyzes and activates KLK5
Equation: H2O + KLK5(23-293) => KLK5(67-293) + KLK5(23-66)
Compartment: extracellular region
Enzyme or catalyst: ST14 [plasma membrane], serine-type endopeptidase activity (EC 3.4.21.-)
ST14 (Suppressor of tumorigenicity 14, also known as matriptase) associated with the plasma membrane catalyzes the hydrolytic cleavage of proKLK5 (pro-Kallekrein-5) to yield active KLK5 enzyme. The activity of human ST14 enzyme is inferred from that of its well-characterized mouse homolog (Sales et al. 2010). Consistent with this inference, deficiencies of the human enzyme are associated with an ichthyosis syndrome (MIM 602400) as is a knockout mutation of mouse St14 (Alef et al. 2009).
PMID: 18843291, 20657595
Next: step 16

16. SPINK5(490-624) binds KLK5
Equation: KLK5(67-293) + SPINK5(490-624) => KLK5:LEKTI
Compartment: extracellular region
The D8D9 fragment of SPINK5 (Serine protease inhibitor Kazal-type 5, also known as LEKTI, Lympho-epithelial Kazal-type-related inhibitor), consisting of residues 490 - 624 of the full-length protein, binds to KLK5 (Kallikrein-5), inactivating the latter. At neutral pH, complex formation is effectively irreversible. In normal skin, this event occurs extracellularly in the stratum corneum of the skin. As the complex is carried into layers nearer the surface of the skin, falling pH triggers its dissociation and release of active KLK5. Mutations that inactivate SPINK5 are associated with a severe skin disorder, Netherton syndrome (NS, MIM 256500), whose symptoms include premature desquamation (Deraison et al, 2007; Fortugno et al. 2011). Consistent with the hypothesis that SPINK5-mediated inhibition of KLK5 activity is a key feature of regulating normal desquamation, the NS-like phenotype of mice whose SPINK5-homologous gene has been knocked out is reversed in mice missing both SPINK5 and KLK5 activitiies (Furio et al. 2015).
Where:
  KLK5:LEKTI = complex of KLK5(67-293), SPINK5(490-624)
PMID: 17596512, 26390218
Next: step 17

17. Dissociation of the SPINK5:KLK5 complex at low pH
Equation: KLK5:LEKTI => KLK5(67-293) + SPINK5(490-624)
Compartment: extracellular region
Activators (+): H+
At low pH, the complex of the D8D9 fragment of SPINK5 (Serine protease inhibitor Kazal-type 5, also known as LEKTI, Lympho-epithelial Kazal-type-related inhibitor), consisting of residues 490 - 624 of the full-length protein, and KLK5 (Kallikrein-5) dissociates, releasing active KLK5 protease. In normal skin, this event occurs extracellularly in upper layers of the skin (Deraison et al. 2007).
PMID: 17596512
Next: step 19

18. SPINK6 binds KLK5
Equation: KLK5(67-293) + SPINK6 => KLK5:SPINK6
Compartment: extracellular region
Extracellular SPINK6 (Serine protease inhibitor Kazal-type 6) binds KLK5 (kallekrein-related peptidase 5), inactivating the latter. KLK5 activity contributes to the process of desquamation, and SPINK6 binding may play a role in the regulation of that process (Meyer-Hoffert et al. 2010).
Where:
  KLK5:SPINK6 = complex of KLK5(67-293), SPINK6
PMID: 20667819

19. KLK5 cleaves and activates CELA2
Equation: H2O + proELA2A (CELA2A) => CELA2A + ELA2A propeptide (CELA2A)
Compartment: extracellular region
Enzyme or catalyst: KLK5(67-293), serine-type endopeptidase activity (EC 3.4.21.-)
In the low-pH environment of the upper layers of the stratum corneum, KLK5 (Kallikrein 5) dissociates from its complex with SPINK5 (Serine protease inhibitor kazal-type 5) (Deraison et al. 2007) and is free to cleave proCELA2 (Elastase 2), activating it (Bonnart et al. 2010).
PMID: 20179351, 17596512

20. KLK5 cleaves and activates KLK8
Equation: H2O + proKLK8 => KLK8 propeptide + KLK8
Compartment: extracellular region
Enzyme or catalyst: KLK5(67-293), serine-type endopeptidase activity (EC 3.4.21.-)
In vitro, KLK5 (Kallikrein 5) catalyzes the slow cleavage of a four-residue aminoterminal propeptide from proKLK8 (pro-Kallekrein 8), to generate active KLK8. The abundance of KLK8 in the stratum corneum and its serine endopeptidase activity are consistent with a role for KLK8 in formation of the stratum corneum, desquamation, or both. Physiological substrates for KLK8 remains to be identified, however, as do possible additional activators of it (Eissa et al. 2011). A possible pathogenic role for KLK8 is suggested by the recent demonstration that it can mediate the extracellular cleavage of the L1 capsid protein of human papilloma viruses, facilitating their infection of human host cells (Cerqueira et al. 2015).
PMID: 20940292, 25926655

21. SPINK9 binds KLK5
Equation: SPINK9 + KLK5(67-293) => KLK5:SPINK9
Compartment: extracellular region
Extracellular SPINK9 (Serine protease inhibitor Kazal-type 6) binds KLK5 (kallekrein-related peptidase 5), inactivating the latter. KLK5 activity contributes to the process of desquamation, and SPINK9 binding may play a role in the regulation of that process (Brattsand et al. 2009; Meyer-Hoffert et al. 2009).
Where:
  KLK5:SPINK9 = complex of SPINK9, KLK5(67-293)
PMID: 19190773, 19194479

22. SPINK6 binds KLK13
Equation: KLK13 + SPINK6 => KLK13:SPINK6
Compartment: extracellular region
Extracellular SPINK6 (Serine protease inhibitor Kazal-type 6) binds KLK13 (kallekrein-related peptidase 13), inactivating the latter (Kantyka et al. 2011).
Where:
  KLK13:SPINK6 = complex of KLK13, SPINK6
PMID: 21439340

23. SPINK6 binds KLK14
Equation: KLK14 + SPINK6 => KLK14:SPINK6
Compartment: extracellular region
Extracellular SPINK6 (Serine protease inhibitor Kazal-type 6) binds KLK14 (kallekrein-related peptidase 14), inactivating the latter. KLK14 activity contributes to the process of desquamation, and SPINK6 binding may play a role in the regulation of that process (Meyer-Hoffert et al. 2010).
Where:
  KLK14:SPINK6 = complex of KLK14, SPINK6
PMID: 20667819

24. LIPs hydrolyse TG to DAG and RCOOH
Equation: H2O + TAGs => DAGs + RCOOH
Compartment: extracellular region
Enzyme or catalyst: keratinocyte LIPs, lipoprotein lipase activity (EC 3.1.1.34)
Lipases are enzymes that hydrolyse dietary lipids such as fats, oils and triglycerides. The majority of human lipases are secreted by the pancreas and function mainly in the digestive system. Lipase members K, M and N (LIPK, M and N), however, all appear to play a role in the last step of keratinocyte differentiation where they are proposed to hydrolyse triglycerides to free fatty acids and glycerol which is essential to stratum corneum hydration (Toulza et al. 2007).
Where:
  TAGs = triglyceride
  DAGs = diglyceride
  RCOOH = carboxylic acid
  keratinocyte LIPs = any of LIPK, LIPM, LIPN, LIPJ
PMID: 17562024

25. PERP binds desmosomes
Equation: Desmosome + PERP => Desmosome:PERP
Compartment: plasma membrane
PERP (p53 effector related to PMP-22) is a p53/p63 target gene involved in DNA damage-induced apoptosis (Flores et al. 2002). It is a tetraspan membrane protein,distantly related to members of the claudin/PMP-22/EMP family of four-pass membrane proteins (Attardi et al. 2000). It has an epithelial-specific expression pattern during embryogenesis and localizes to desmosomes. Perp -/- knockout mice exhibit numerous desmosomal structural defects, suggesting a role for Perp in promoting the stable assembly of desmosomal adhesive complexes (Ihrie et al. 2005).
Where:
  Desmosome:PERP = complex of Desmosome, PERP
PMID: 11932750, 15797384, 10733530

26. Kazrin binds periplakin
Equation: PPL + KAZN => KAZN:PPL
Compartment: cytosol
Kazrin (KAZN) is an evolutionarily-conserved cytoplasmic and nuclear protein that was identified as a binding partner of periplakin (PPL), a component of epidermal desmosomes (DS) and the cornified envelope (CE) (Groot et al. 2004).
Kazrin has at least 5 different isoforms. Overexpression of the short isoform kazrinE stimulates the terminal differentiation of cultured human keratinocytes and is associated with a reduction in F-actin content, disruption of DS assembly, and changes in cell shape. Overexpression of activated RhoA rescues the effects on cell shape and adhesion. Conversely, knockdown of the longest isoform kazrinA impairs terminal differentiation, independently of RhoA activity (Sevilla et al. 2008a). KazrinE colocalizes with stabilized microtubules in differentiating keratinocytes (Nachat et al. 2009). All KAZN isoforms can form complexes with one another (Nachat et al. 2009), suggesting that like periplakin and envoplakin, it may form part of the cortical scaffold that integrates the actin cytoskeleton with DS (Ruhrberg et al. 1997, Kalinin et al. 2001, Groot et al. 2004). In Xenopus embryos, depletion of endogenous KAZN results in striking defects in axial elongation, muscle and notochord differentiation, and epidermal morphogenesis. These effects are believed to be due to disruption of cell-cell junctions (Sevilla et al. 2008b, Cho et al. 2010). However, mice with a knockout that removes exons 5-15 of KAZN had normal epidermal morphogenesis and homeostasis (Chhatriwala et al. 2012).
Where:
  KAZN:PPL = complex of PPL, KAZN
PMID: 22513779, 15337775, 21062899, 19843585, 9412476, 18840647, 18498100, 11590230

27. SPINK6 binds KLK12
Equation: KLK12 + SPINK6 => KLK12:SPINK6
Compartment: extracellular region
Extracellular SPINK6 (Serine protease inhibitor Kazal-type 6) binds KLK12 (kallekrein-related peptidase 12), inactivating the latter (Kantyka et al. 2011).
Where:
  KLK12:SPINK6 = complex of KLK12, SPINK6
PMID: 21439340

Participating genes (75): CAPN1, CAPNS1, CASP14, CDSN, CELA2A, CSTA, DSC1, DSC2, DSC3, DSG1, DSG2, DSG3, DSG4, DSP, EVPL, FLG, FURIN, IVL, JUP, KAZN, KLK12, KLK13, KLK14, KLK5, KLK8, LCE1A, LCE1B, LCE1C, LCE1D, LCE1E, LCE1F, LCE2A, LCE2B, LCE2C, LCE2D, LCE3A, LCE3B, LCE3C, LCE3D, LCE3E, LCE4A, LCE5A, LCE6A, LELP1, LIPJ, LIPK, LIPM, LIPN, LORICRIN, PCSK6, PERP, PI3, PKP1, PKP2, PKP3, PKP4, PPL, PRSS8, RPTN, SPINK5, SPINK6, SPINK9, SPRR1A, SPRR1B, SPRR2A, SPRR2B, SPRR2D, SPRR2E, SPRR2F, SPRR2G, SPRR3, ST14, TCHH, TGM1, TGM5